Organism: Homo sapiens
Source: PhosphoSitePlus regulatory sites

Modified sites with a known effect (1):
- K274 sumoylation: FCELHELkKFRKMFY | function: activity, inhibited | PMID 15820677; 20498050

Protein: KCNK1 (potassium two pore domain channel subfamily K member 1)
Protein type: Membrane protein, integral; Membrane protein, multi-pass
UniProt: O00180
